Pathway figure: ASIC1a stimulates the resistance of human hepatocellular carcinoma by promoting EMT via the AKT/GSK3B/Snail pathway driven by TGFB/Smad signals
Paper: ASIC1a stimulates the resistance of human hepatocellular carcinoma by promoting EMT via the AKT/GSK3β/Snail pathway driven by TGFβ/Smad signals. Yinci Zhang, et al. J Cell Mol Med. 2022 May;26(10):2777-2792. PMC9097844, F8
Automatic matches of the figure's words to Homo sapiens gene names (unchecked): GSK3B, MMP2, MMP9, NDUFA13

Caption: Schematic diagram illustrates that ASIC1a mediates the drug resistance of HCC by promoting EMT via the AKT/GSK3β/Snail signalling pathway
